RHEA:28795: ferric-chelate reductase [NAD(P)H]

Enzyme classification: EC 1.16.1.10, ferric-chelate reductase [NAD(P)H]; EC 1.16.1.9, ferric-chelate reductase (NADPH)
Equation: 2 a Fe(II)-siderophore + NADP(+) + H(+) = 2 a Fe(III)-siderophore + NADPH
Left side:
- 2 x a Fe(II)-siderophore: GENERIC:11344; reactive part Fe(2+) (CHEBI:29033)
- NADP(+) [NADP(3−)]: CHEBI:58349; formula C21H25N7O17P3, charge -3; SMILES NC(=O)c1ccc[n+]([C@@H]2O[C@H](COP(=O)([O-])OP(=O)([O-])OC[C@H]3O[C@@H](n4cnc5c(N)ncnc54)[C@H](OP(=O)([O-])[O-])[C@@H]3O)[C@@H](O)[C@H]2O)c1
- H(+) [hydron]: CHEBI:15378; formula H, charge 1; SMILES [H+]
Right side:
- 2 x a Fe(III)-siderophore: GENERIC:11342; reactive part Fe(3+) (CHEBI:29034)
- NADPH [NADPH(4−)]: CHEBI:57783; formula C21H26N7O17P3, charge -4; SMILES NC(=O)C1=CN([C@@H]2O[C@H](COP(=O)([O-])OP(=O)([O-])OC[C@H]3O[C@@H](n4cnc5c(N)ncnc54)[C@H](OP(=O)([O-])[O-])[C@@H]3O)[C@@H](O)[C@H]2O)C=CC1
Reaction SMILES (left to right): [Fe+2].[Fe+2].NC(=O)C1=CC=C[N+]([C@@H]2O[C@H](COP(=O)([O-])OP(=O)([O-])OC[C@H]3O[C@@H](N4C=NC5=C4N=CN=C5N)[C@H](OP(=O)([O-])[O-])[C@@H]3O)[C@@H](O)[C@H]2O)=C1.[H+]>>[Fe+3].[Fe+3].NC(=O)C1=CN([C@@H]2O[C@H](COP(=O)([O-])OP(=O)([O-])OC[C@H]3O[C@@H](N4C=NC5=C4N=CN=C5N)[C@H](OP(=O)([O-])[O-])[C@@H]3O)[C@@H](O)[C@H]2O)C=CC1
Status: approved, chemically balanced.
Gene Ontology function: GO:0052851 ferric-chelate reductase (NADPH) activity
Cross-references: EcoCyc RXN0-6555; MetaCyc RXN0-6555; KEGG R09541

Enzymes curated in Swiss-Prot (16 proteins, 9 organisms):
- Acinetobacter baumannii: bauF, Ferric acinetobactin reductase (A0A1E3M8P2; physiological direction right-to-left; experimental; PMID:34308084)
- Archaeoglobus fulgidus (strain ATCC 49558 / DSM 4304 / JCM 9628 / NBRC 100126 / VC-16): feR, Ferric-chelate reductase (NAD(P)H) (O29428; experimental; PMID:10593977)
- Escherichia coli (strain K12): yqjH, NADPH-dependent ferric-chelate reductase (Q46871; experimental; PMID:21097627)
- Saccharomyces cerevisiae (strain ATCC 204508 / S288c) (Baker's yeast): FRE1, Ferric/cupric reductase transmembrane component 1 (P32791; experimental; PMID:11120744, PMID:1431884, PMID:15288128, PMID:8662826, PMID:8662973); FRE2, Ferric/cupric reductase transmembrane component 2 (P36033); FRE4, Ferric reductase transmembrane component 4 (P53746); FRE3, Ferric reductase transmembrane component 3 (Q08905); FRE5, Ferric reductase transmembrane component 5 (Q08908); FRE7, Ferric/cupric reductase transmembrane component 7 (Q12333); FRE6, Ferric reductase transmembrane component 6 (Q12473)
- Vibrio vulnificus: iutB, Ferric aerobactin reductase IutB (A0A1W7HCY1; physiological direction right-to-left; experimental; PMID:32681432)
- Aspergillus oryzae (strain ATCC 42149 / RIB 40) (Yellow koji mold): kap2, Probable cell surface ferric reductase kap2 (Q2U6T7; by similarity)
- Candida albicans (strain SC5314 / ATCC MYA-2876) (Yeast): CFL1, Ferric/cupric reductase transmembrane component 1 (Q5A446; by similarity)
- Saccharomyces cerevisiae (strain YJM789) (Baker's yeast): FRE7, Ferric/cupric reductase transmembrane component 7 (A6ZN61)
- Schizosaccharomyces pombe (strain 972 / ATCC 24843) (Fission yeast): frp2, Ferric/cupric reductase transmembrane component 2 (O94727; by similarity); frp1, Ferric reductase transmembrane component 1 (Q04800; by similarity)

Literature: PMID:18765906, PMID:21097627
